ModelSEED biochemistry: compounds

20-dihydro DOC (cpd31847): formula C21H32O3, charge 0, mass 332.482; SMILES C[C@]12CCC(=O)C=C1CC[C@@H]1[C@@H]2CC[C@]2(C)C(C(O)CO)CC[C@@H]12; InChIKey ZCFUAGVJMSGCHS-IUCOLISPSA-N; synonyms 4-pregnen-20,21-diol-3-one; MetaCyc CPD-16843; reaction: NADH + H+ + DOC <=> NAD + 20-dihydro DOC (rxn43538)
S-benzyl-L-cysteinylglycine (cpd31849): formula C12H16N2O3S, charge 0, mass 268.33; SMILES [NH3+][C@@H](CSCc1ccccc1)C(=O)NCC(=O)[O-]; InChIKey JBOHJUDJUVTRCF-JTQLQIEISA-N; synonyms S-benzyl-L-Cys-Gly zwitterion; MetaCyc CPD-21137; ChEBI 145802; reaction: H2O + S-benzyl-L-cysteinylglycine <=> Glycine + S-benzyl-L-cysteine (rxn46551)
reduced coenzyme F420-0 (cpd31851): formula C19H22N3O12P, charge -2, mass 515.369; SMILES C[C@H](OP(=O)([O-])OC[C@@H](O)[C@@H](O)[C@@H](O)CN1c2cc(O)ccc2Cc2c1[nH]c(=O)[nH]c2=O)C(=O)[O-]; InChIKey WURYRBDSLRFOSU-GQPBWUKJSA-L; synonyms reduced factor 420-0; reduced factor F420-0; MetaCyc CPD-17242
sarcinaxanthin di-beta-D-glucoside (cpd31854): formula C62H92O12, charge 0, mass 1029.402; SMILES C=C1CCC(C/C=C(\C)CO[C@@H]2O[C@H](CO)[C@@H](O)[C@H](O)[C@H]2O)C(C)(C)C1/C=C/C(C)=C/C=C/C(C)=C/C=C/C=C(C)/C=C/C=C(C)/C=C/C1C(=C)CCC(C/C=C(\C)CO[C@@H]2O[C@H](CO)[C@@H](O)[C@H](O)[C@H]2O)C1(C)C; InChIKey TXDSGKKRBUEIDQ-QAMRGFJISA-N; synonyms sarcinaxanthin diglucoside; MetaCyc CPD-20673; reaction: UDP-glucose + sarcinaxanthin beta-D-glucoside <=> UDP + H+ + sarcinaxanthin di-beta-D-glucoside (rxn46638)
D(-)-isoascorbate (cpd31857): formula C6H7O6, charge -1, mass 175.118; SMILES O=C1O[C@@H]([C@H](O)CO)C([O-])=C1O; InChIKey CIWBSHSKHKDKBQ-MVHIGOERSA-M; synonyms araboascorbic acid; erythorbic acid; iso-ascorbate; isoascorbate; isovitamin C; MetaCyc CPD-20806
mannojirimycin (cpd31859): formula C6H13NO5, charge 0, mass 180.18; SMILES OC[C@H]1NC(O)[C@@H](O)[C@@H](O)[C@@H]1O; InChIKey BGMYHTUCJVZIRP-QTVWNMPRSA-N; MetaCyc CPD-16888; reaction: (2R,3R,4S,5S)1,3,4,5-tetrahydroxy-6-oxohexan-2-aminium => mannojirimycin (rxn46116)
sodium dithionite (cpd31863): MetaCyc CPD-17695
Man1GlcNAc2 (cpd31864): formula C22H38N2O16, charge 0, mass 586.546; SMILES CC(=O)N[C@H]1[C@H](O[C@H]2[C@H](O)[C@@H](NC(C)=O)C(O)O[C@@H]2CO)O[C@H](CO)[C@@H](O[C@@H]2O[C@H](CO)[C@@H](O)[C@H](O)[C@@H]2O)[C@@H]1O; InChIKey OCPQLCXSCTTXMX-WODXAAMMSA-N; synonyms ManGlcNAc2; beta-1,4-D-mannopyranosyl-beta-1,4-N-acetyl-D-glucosaminyl-beta-1,4-N-acetyl-D-glucosamine; beta-1,4-D-mannosyl-N,N'-diacetylchitobiose; beta-D-Man-(1,4)-beta-GlcNAc-(1,4)-GlcNAc; MetaCyc CPD-17261; reaction: Phosphate + Man1GlcNAc2 <=> D-Mannose1-phosphate + Chitobiose (rxn45960)
azaindolate (cpd31865): formula C9H6NO2, charge -1, mass 160.152; SMILES O=C([O-])c1cc2ccccc2[nH]1; InChIKey HCUARRIEZVDMPT-UHFFFAOYSA-M; synonyms indole-2-carboxylate; MetaCyc CPD-19401
(+)-strigyl-acetate (cpd31866): formula C21H24O7, charge 0, mass 388.416; SMILES CC(=O)O[C@H]1CCC(C)(C)C2=C1C[C@@H]1/C(=C\O[C@H]3C=C(C)C(=O)O3)C(=O)O[C@H]21; InChIKey AOHYMVJOAOUQHB-XDFQPYMHSA-N; MetaCyc CPD-14656
(-)-4-benzyl-5-hydroxy-3-phenyl-2(5H)-furanone (cpd31869): formula C17H14O3, charge 0, mass 266.296; SMILES O=C1OC(O)C(Cc2ccccc2)=C1c1ccccc1; InChIKey MFURXTOJWOOSEM-UHFFFAOYSA-N; synonyms (-)-microperfuranone; MetaCyc CPD-17074; reaction: H2O + 2 ATP + 2 Phenylpyruvate => CO2 + 2 PPi + 2 AMP + (-)-4-benzyl-5-hydroxy-3-phenyl-2(5H)-furanone (rxn45791)
sucrose-2-isobutyryl-4-isovalerate (cpd31870): formula C21H36O13, charge 0, mass 496.508; SMILES CC(C)CC(=O)O[C@H]1[C@H](O)[C@@H](OC(=O)C(C)C)[C@@H](O[C@]2(CO)O[C@H](CO)[C@@H](O)[C@@H]2O)O[C@@H]1CO; InChIKey SABRDYAPMPTIAT-FXCDUNLXSA-N; synonyms 2-isobutanoyl-4-(3-methylbutanoyl)sucrose; 2-isobutanoyl-4-(isovaleryl)sucrose; MetaCyc CPD-19121; reaction: Isobutyryl-CoA + sucrose mono-4-isovalerate <=> CoA + sucrose-2-isobutyryl-4-isovalerate (rxn58960)
phyta-2,6-dien-1-ol (cpd31871): formula C20H38O, charge 0, mass 294.52; SMILES C/C(=C\CO)CC/C=C(\C)CCC[C@H](C)CCCC(C)C; InChIKey KSVSPBBYPAVMBR-DXPCXQIRSA-N; MetaCyc CPD-18893
7-alpha-D-ribosyladenine (cpd31872): formula C10H13N5O4, charge 0, mass 267.244; SMILES Nc1ncnc2ncn([C@H]3O[C@H](CO)[C@@H](O)[C@H]3O)c12; InChIKey UGBOLVVJCMKMDN-CRKDRTNXSA-N; MetaCyc CPD-20840
(2R)-2-{[(2S,3R,4R,5S,6R)-3-acetamido-2,5-dihydroxy-6-(hydroxymethyl)oxan-4-yl]oxy}propanoate (cpd31873): formula C11H18NO8, charge -1, mass 292.265; SMILES CC(=O)N[C@@H]1[C@@H](O[C@H](C)C(=O)[O-])[C@H](O)[C@@H](CO)O[C@@H]1O; InChIKey MNLRQHMNZILYPY-MDMHTWEWSA-M; synonyms N-acetyl-alpha-D-muramate; N-acetyl-alpha-D-muramic acid; MetaCyc CPD-19951
12-methyltetradecanoyl-coA (cpd31874): formula C36H60N7O17P3S, charge -4, mass 987.888; SMILES CCC(C)CCCCCCCCCCC(=O)SCCNC(=O)CCNC(=O)[C@H](O)C(C)(C)COP(=O)([O-])OP(=O)([O-])OC[C@H]1O[C@@H](n2cnc3c(N)ncnc32)[C@H](O)[C@@H]1OP(=O)([O-])[O-]; InChIKey DMDFNZDSUOPLQS-ZJHONPRDSA-J; MetaCyc CPD-20650; reaction: Glycosyl-4,4'-diaponeurosporenoate + 12-methyltetradecanoyl-coA <=> CoA + Staphyloxanthin (rxn48364)
Ins-1-P-6-Man-beta1-2-Ins-1-P-Cer(t18:0/2-OH-26:0) (cpd31875): formula C62H119NO26P2, charge -2, mass 1356.561; SMILES CCCCCCCCCCCCCCCCCCCCCCCC[C@H](O)C(=O)N[C@@H](COP(=O)([O-])O[C@@H]1[C@H](O)[C@H](O)[C@@H](O)[C@H](O)[C@H]1OC1O[C@H](COP(=O)([O-])O[C@@H]2[C@H](O)[C@H](O)[C@@H](O)[C@H](O)[C@H]2O)[C@@H](O)[C@H](O)[C@@H]1O)[C@H](O)[C@H](O)CCCCCCCCCCCCCC; InChIKey DBKQSCMOMGQYBE-MRPRWLMYSA-L; synonyms MIP2C (C26); inositol phosphomannosylinositol phosphoceramide (18:0/26:0); inositol phosphomannosylinositol phosphoceramide (C26); inositol phosphomannosylinositol phosphoceramide C (C26); MetaCyc CPD-16370
1-(methylsulfanyl)-ribulose 5-phosphate (cpd31876): formula C6H11O7PS, charge -2, mass 258.182; SMILES CSCC(=O)[C@H](O)[C@H](O)COP(=O)([O-])[O-]; InChIKey JQZPXWYLEQDBGH-INEUFUBQSA-L; synonyms 1-(methylsulfanyl)-1-deoxyribulose 5-phosphate; 1-S-methyl-5-O-phosphonato-1-thio-D-ribulose; 1-methylthio-ribulose 5-phosphate; S-methyl-1-thioribulose 5-phosphate; S-methyl-1-thiol-D-ribulose 5-phosphate; MetaCyc CPD-15027; ChEBI 85606; reaction: methylthioribulose-1-phosphate <=> 1-(methylsulfanyl)-ribulose 5-phosphate (rxn54317)
N-(2-hydroxyhexacosanoyl)-4-hydroxysphinganine (cpd31877): formula C44H89NO5, charge 0, mass 712.191; SMILES CCCCCCCCCCCCCCCCCCCCCCCC[C@H](O)C(=O)N[C@@H](CO)[C@H](O)[C@H](O)CCCCCCCCCCCCCC; InChIKey XNLFLZXNXQVPII-UOSWERGPSA-N; synonyms N-(2-hydroxyhexacosanoyl)-phytosphingosine; ceramide C (C26); ceramide-3 (C26); phytosphingosine-2-hydroxy-26:0, ceramide; MetaCyc CPD-16359
C70 dolichol (cpd31878): formula C70H116O, charge 0, mass 973.686; SMILES CC(C)=CCC/C(C)=C/CC/C(C)=C/CC/C(C)=C\CC/C(C)=C\CC/C(C)=C\CC/C(C)=C\CC/C(C)=C\CC/C(C)=C\CC/C(C)=C\CC/C(C)=C\CC/C(C)=C\CC/C(C)=C\CCC(C)CCO; InChIKey NKAJBDXOOVPGPY-YEPMOUTASA-N; synonyms dolichol-14; MetaCyc CPD-17842
(4Z,8Z,12Z,16Z,20Z)-4,8,12,16,20-pentamethyl-24-oxopentacosa-4,8,12,16,20-pentaenal (cpd31879): formula C30H48O2, charge 0, mass 440.708; SMILES CC(=O)CC/C=C(/C)CC/C=C(/C)CC/C=C(/C)CC/C=C(/C)CC/C=C(/C)CCC=O; InChIKey GNTMGONHHNIIEZ-SPRGFVSNSA-N; MetaCyc CPD-20491; reaction: O2 + cis-14-isoprene <=> (4Z,8Z,12Z,16Z,20Z)-4,8,12,16,20-pentamethyl-24-oxopentacosa-4,8,12,16,20-pentaenal + (4Z,8Z,12Z)-4,8,12-trimethyl-16-oxoheptadeca-4,8,12-trienal + (4Z,8Z,12Z,16Z,20Z,24Z)-4,8,12,16,20,24-hexamethyl-28-oxononacosa-4,8,12,16,20,24-hexaenal + (4Z,8Z,12Z,16Z)-4,8,12,16-tetramethyl-20-oxohenicosa-4,8,12,16-tetraenal (rxn43823)
2-chloro-4-nitrotoluene (cpd31881): formula C7H6ClNO2, charge 0, mass 171.583; SMILES Cc1ccc([N+](=O)[O-])cc1Cl; InChIKey LLYXJBROWQDVMI-UHFFFAOYSA-N; synonyms 2,4-chloronitrotoluene; 2-chloro-1-methyl-4-nitrobenzene; 2-chloro-4-nitro-1-methylbenzene; 3-chloro-4-methylnitrobenzene; o-chloro-p-nitrotoluene; MetaCyc CPD-18113; ChEBI 142283; reaction: NADH + O2 + H+ + 2-chloro-4-nitrotoluene => NAD + Nitrite + 3-chloro-4-methylcatechol (rxn46655)
(E)-4-amino-4-oxo-but-2-enoate (cpd31882): formula C4H4NO3, charge -1, mass 114.08; SMILES NC(=O)/C=C/C(=O)[O-]; InChIKey FSQQTNAZHBEJLS-OWOJBTEDSA-M; synonyms fumaramate; fumaramic acid; fumaric acid amide; MetaCyc CPD-18317
3-methyl-L-tryptophan (cpd31883): formula C12H14N2O2, charge 0, mass 218.255; SMILES CC(c1c[nH]c2ccccc12)[C@H]([NH3+])C(=O)[O-]; InChIKey CZSQAYAIWDEOSA-QRIDDKLISA-N; MetaCyc CPD-18444
(9R,10S)-9,10-dihydroxystearoyl-CoA (cpd31884): formula C39H66N7O19P3S, charge -4, mass 1061.967; SMILES CCCCCCCC[C@H](O)[C@H](O)CCCCCCCC(=O)SCCNC(=O)CCNC(=O)[C@H](O)C(C)(C)COP(=O)([O-])OP(=O)([O-])OC[C@H]1O[C@@H](n2cnc3c(N)ncnc32)[C@H](O)[C@@H]1OP(=O)([O-])[O-]; InChIKey BYAKZEMVZLSFMS-OQQBBSOTSA-J; synonyms (9R,10S)-dihydroxystearoyl-CoA; MetaCyc CPD-17629
(2S)-((6-O-(beta-D-apiofuranosyl)beta-D-glucopyranosyl)oxy)butane (cpd31885): formula C15H28O10, charge 0, mass 368.38; SMILES CCC(C)O[C@@H]1O[C@H](CO[C@@H]2OC[C@](O)(CO)[C@H]2O)[C@@H](O)[C@H](O)[C@H]1O; InChIKey DANFNCOJRRFMIO-RVIAKIMPSA-N; synonyms beta-D-glucopyranoside, (1S)-1-methylpropyl 6-O-D-apio-beta-D-furanosyl-; MetaCyc CPD-15071
fusarubin (cpd31887): formula C15H14O7, charge 0, mass 306.271; SMILES COC1=CC(=O)c2c(O)c3c(c(O)c2C1=O)CC(C)(O)OC3; InChIKey FKJXMYJPOKQPSS-UHFFFAOYSA-N; MetaCyc CPD-18180
4-hydroxypentanoate (cpd31889): formula C5H9O3, charge -1, mass 117.124; SMILES CC(O)CCC(=O)[O-]; InChIKey FMHKPLXYWVCLME-UHFFFAOYSA-M; synonyms 4-hydroxypentanoic acid; 4-hydroxyvalerate; MetaCyc CPD-20688; reaction: ATP + CoA + 4-hydroxypentanoate <=> PPi + AMP + 4-hydroxypentanoyl-CoA (rxn42439)
(20S)-20-O-beta-(D-glucosyl)-3-hydroxydammarene (cpd31890): formula C36H62O7, charge 0, mass 606.882; SMILES CC(C)=CCCC(C)(O[C@@H]1O[C@H](CO)[C@@H](O)[C@H](O)[C@H]1O)[C@H]1CC[C@]2(C)[C@@H]1CC[C@@H]1[C@@]3(C)CC[C@H](O)C(C)(C)[C@@H]3CC[C@]12C; InChIKey JQOUYGJYNQSCQP-UZTNOJNJSA-N; MetaCyc CPD-21331; reaction: UDP-glucose + Dammarenediol II <=> UDP + H+ + (20S)-20-O-beta-(D-glucosyl)-3-hydroxydammarene (rxn47903)
4-O-beta-D-galactopyranosyl-D-mannose (cpd31891): formula C12H22O11, charge 0, mass 342.299; SMILES OC[C@H]1O[C@@H](O[C@H]2[C@H](O)[C@H](O)C(O)O[C@@H]2CO)[C@H](O)[C@@H](O)[C@H]1O; InChIKey GUBGYTABKSRVRQ-GAQSDDIXSA-N; synonyms beta-D-galactopyranosyl-(1->4)-D-mannose; beta-D-galactosyl-(1->4)-D-mannose; epilactose; MetaCyc CPD-16557; reaction: LACT <=> 4-O-beta-D-galactopyranosyl-D-mannose (rxn48147)
5-phospho-L-arabinate (cpd31893): formula C5H8O9P, charge -3, mass 243.087; SMILES O=C([O-])[C@H](O)[C@@H](O)[C@@H](O)COP(=O)([O-])[O-]; InChIKey HNECGPFIYSOYHF-YVZJFKFKSA-K; synonyms 5-O-phosphonato-L-arabinonate; 5-phospho-L-arabinonate; MetaCyc CPD-21386; ChEBI 136756; reaction: H2O + L-arabino-1,4-lactone 5-phosphate => H+ + 5-phospho-L-arabinate (rxn43594)
4'-demethylepipodophyllotoxin ethylidene-beta-D-glucoside (cpd31894): formula C29H32O13, charge 0, mass 588.564; SMILES COc1cc([C@@H]2c3cc4c(cc3[C@@H](O[C@@H]3OC5CO[C@@H](C)OC5[C@H](O)[C@H]3O)C3COC(=O)C32)OCO4)cc(OC)c1O; InChIKey VJJPUSNTGOMMGY-IKGNNFSTSA-N; synonyms Prestwick 211; etoposide; MetaCyc CPD-16754
2-deoxy-alpha-D-glucose (cpd31895): formula C6H12O5, charge 0, mass 164.158; SMILES OC[C@H]1O[C@H](O)C[C@@H](O)[C@@H]1O; InChIKey PMMURAAUARKVCB-ZXXMMSQZSA-N; MetaCyc CPD-19842; reaction: H2O + 2-Deoxy-alpha-D-glucoside <=> Alcohols + 2-deoxy-alpha-D-glucose (rxn46420)